Kinetic measurements of one enzymatic reaction
Saccharomyces cerevisiae: enzyme. Source: Can yeast glycolysis be understood in terms of in vitro kinetics of the constituent enzymes? Testing biochemistry (PMID 10951190).
  forward direction; concentration(Glucose) 0.087, Km(Glucose) 0.001192 M, Keq 0.001 M, Vmax 0.001621 mol/s, concentration(Glucose) 50, Km(Glucose) 0.001192 M
Saccharomyces cerevisiae: enzyme. Source: Control of glycolytic dynamics by hexose transport in Saccharomyces cerevisiae (PMID 11159431).
  forward direction; rate law Michaelis-Menten; 25 °C; Km(Glucose) 0.0027 ± 0.0002 M, Vmax 3.02e-07 ± 4e-09 g, concentration(Glucose) 0.0001 to 0.25 M
  forward direction; inhibited by Maltose; rate law Competitive inhibition; 25 °C; concentration(Glucose) 0.0001 to 0.25 M, Ki(Maltose) 0.0399 ± 0.0033 M, concentration(Maltose) 0.1 M, Km(Glucose) 0.0023 ± 0.0001 M, Vmax 5.067e-06 ± 5e-08 mol s^-1 g^-1
  forward direction; rate law Michaelis-Menten; 20 °C; Km(Glucose) 0.0019 ± 0.0001 M, Vmax 4.25e-06 ± 1.167e-07 mol s^-1 g^-1, concentration(Glucose) 0.0001 to 0.25 M
Saccharomyces cerevisiae: enzyme. Source: Schemes of flux control in a model of Saccharomyces cerevisiae glycolysis (PMID 12180966).
  forward direction; Km(Glucose) 0.001192 M, concentration(Glucose) 9.765e-05 M, concentration(Glucose) 0.002 M, Vmax 97.24, Ki(Glucose) 0.00091 M
Saccharomyces cerevisiae: enzyme. Source: Role of hexose transport in control of glycolytic flux in Saccharomyces cerevisiae (PMID 15345416).
  forward direction; rate law Michaelis-Menten; pH 6.5; Vmax 1.105e-05 ± 5.167e-07 mol s^-1 g^-1, concentration(Glucose) 0.0001 to 0.25 M, Km(Glucose) 0.076 ± 0.0092 M
Saccharomyces cerevisiae: enzyme, G2WB81. Source: Role of hexose transport in control of glycolytic flux in Saccharomyces cerevisiae (PMID 15345416).
  forward direction; rate law Michaelis-Menten; pH 6.5; Vmax 2.083e-06 ± 1.267e-07 mol s^-1 g^-1, concentration(Glucose) 0.0001 to 0.25 M, Km(Glucose) 0.0025 ± 0.0006 M
Saccharomyces cerevisiae: enzyme, G2WFG8. Source: Role of hexose transport in control of glycolytic flux in Saccharomyces cerevisiae (PMID 15345416).
  forward direction; rate law Michaelis-Menten; pH 6.5; concentration(Glucose) 0.0001 to 0.25 M, Km(Glucose) 0.25 ± 0.074 M, Vmax 1.343e-05 ± 2.333e-06 mol s^-1 g^-1
Saccharomyces cerevisiae: enzyme, G2WFG8, G2WB81. Source: Role of hexose transport in control of glycolytic flux in Saccharomyces cerevisiae (PMID 15345416).
  forward direction
Saccharomyces cerevisiae: enzyme, HXT5 (P38695). Source: Functional analysis of the hexose transporter homologue HXT5 in Saccharomyces cerevisiae (PMID 11748728).
  forward direction; pH 6.5, 30 °C; Vmax 2.5e-06 ± 3.333e-07 mol s^-1 g^-1, Km(Glucose) 0.01 ± 0.001 M
Saccharomyces cerevisiae:
  forward direction; pH 6.5, 30 °C; Km(Glucose) 0.011 ± 0.001 M
  forward direction; rate law Michaelis-Menten; pH 6.5, 22 °C; concentration(Glucose) 0.0001 to 0.25 M, Km(Glucose) 0.024 ± 0.0041 M, Vmax 1.964e-06 ± 6.667e-08 mol s^-1 g^-1
  forward direction; rate law Michaelis-Menten; pH 6.5, 37 °C; concentration(Glucose) 0.0001 to 0.25 M, Km(Glucose) 0.0491 ± 0.0058 M, Vmax 3.761e-06 ± 1.5e-07 mol s^-1 g^-1
  forward direction; rate law Michaelis-Menten; pH 6.5, 37 °C; Vmax 3.436e-06 ± 4.167e-08 mol s^-1 g^-1, concentration(Glucose) 0.0001 to 0.25 M, Km(Glucose) 0.0401 ± 0.0016 M
  forward direction; rate law Michaelis-Menten; pH 6.5, 22 °C; concentration(Glucose) 0.0001 to 0.25 M, Vmax 9.583e-07 ± 1.667e-08 mol s^-1 g^-1, Km(Glucose) 0.0025 ± 0.0002 M
  forward direction; rate law Michaelis-Menten; pH 6.5, 37 °C; concentration(Glucose) 0.0001 to 0.25 M, Vmax 1.917e-06 ± 3.056e-08 mol s^-1 g^-1, Km(Glucose) 0.0032 ± 0.0003 M
Streptococcus pyogenes: enzyme, Q48Y96. Source: MalE of group A Streptococcus participates in the rapid transport of maltotriose and longer maltodextrins (PMID 17259319).
  forward direction; rate law Michaelis-Menten; recombinant; 37 °C; concentration(Glucose) 1e-08 to 5e-05 M, Km(Glucose) 4.5e-06 M, Vmax 2.25e-09 mol/s
  forward direction

Reaction: Glucose <-> Glucose (SABIO-RK)
MetaNetX Reaction: MNXR145026